# C1b-C2y:*-N2x:C1b+C1b-C1b+C1x; C6a-C1x:O6a+O6a+*-*+*+N2x:C1b-C1x
KEGG reaction class RC02218 (atom-type changes at the reaction centre, the different atoms and the matched atoms)

## Substrate-product pairs
  Octanoic acid / gamma-Coniceine

## Reactions
  Octanoic acid <=> gamma-Coniceine (R08509)
